rna
Escherichia coli K-12 MG1655, RegulonDB 14.5

Location: 644197-645003, reverse strand
Promoter sequences: the transcription start is the capital letter

Genes in order:
1. rna (b0611): RNase I

Transcription units:
- rna, from promoter rnap, start -31 from rna, sequence aatcatcacgcccgccaggtaagcccacctggcgggcttttttatgatttaatagatagtAttcagtgtatgtatgagttc. Weak evidence.
